A KEGG ortholog group

[Pathways]
Two-component system (map02020)

[Functional classification]
KEGG Orthology (KO) > Brite Hierarchies > Protein families: signaling and cellular processes > Two-component system
Two-component system > OmpR family > PrrB-PrrA (intracellular multiplication)

The ortholog described above: two-component system, OmpR family, response regulator PrrA
KEGG ortholog K07671
Symbol: prrA

[Genes in model organisms]
Mycobacterium tuberculosis H37Rv: prrA

[Cross-references]
COG: COG0745
GO: 0000156

[References]
Ewann F et al. Transient requirement of the PrrA-PrrB two-component system for early intracellular multiplication of Mycobacterium tuberculosis. Infect Immun 70:2256-63 (2002) doi:10.1128/IAI.70.5.2256-2263.2002
